# RAD18+UBB
Organism: Homo sapiens
Identifier: complex of P0CG47_Q9NS91

Regulation collected from pathway and interaction resources:
- Signalling regulators without a cited paper, each activates RAD18+UBB: RNF168 [KEGG-MEDICUS]

Intercellular roles and location: intracellular